Relations of Homo sapiens ZNF213 in Comparative Toxicogenomics Database, through Pathway Commons
This database curates links between chemicals and genes. Its gene-to-gene pairs are inferred by rule, often only because both genes are linked to the same chemical, so the cited papers may not show a direct effect.

ZNF213 has its state changed by ABCC1 [PMID 12018890, 23052202, 26598702]; AQP9 [PMID 15336539, 16968895, 19100828, 23563754, 25953102, 26598702]; CSF3 [PMID 22940758, 26598702]; SLC2A1 [PMID 17064664, 26598702].
ZNF213 is affected by 2-palmitoylglycerol [PMID 37199045]; Arsenic Trioxide [PMID 26598702]; N(alpha)-methyl-L-tryptophan [PMID 31054353]; aristolochic acid A [PMID 33212167]; benzo[a]pyrene [PMID 27901495]; dicrotophos [PMID 28302478]; iron dichloride [PMID 35984750]; paracetamol [PMID 29067470]; sunitinib [PMID 31533062]; temozolomide [PMID 31758290]; urethane [PMID 28818685].